methanogenesis from acetate

Source: MetaCyc pathway diagram

Identifier: METH-ACETATE-PWY

Processes:
1. ATP + acetate <=> acetyl phosphate + ADP
   catalysed by: AckA (needs or is activated by Mg2+) (inhibited by p-chloromercuribenzoate); acetate kinase (needs or is activated by Mg2+); acetate kinase; Ack (needs or is activated by Mg2+) (inhibited by phenylglyoxal, diethylpyrocarbonate); AckA (needs or is activated by Mn2+) (inhibited by Hg2+, p-hydroxymercuribenzoate); PurT; AckA; 129982 [chloroplast]; EutP; EutQ
2. acetyl phosphate + coenzyme A <=> phosphate + acetyl-CoA
   catalysed by: Pta (needs or is activated by ammonium chloride, Mg2+) (inhibited by ammonium sulfate); Pta; phosphate acetyltransferase; PduL; Cre09.g396650.t1.1 [chloroplast]; EutD (needs or is activated by pyruvate); phosphotransacetylase; Pta [plasma membrane] (needs or is activated by K+ [plasma membrane]) (inhibited by sulfate [plasma membrane], Na+ [plasma membrane], phosphate [plasma membrane], arsenate [plasma membrane]); Pta (needs or is activated by phosphoenolpyruvate, pyruvate) (inhibited by pyruvate, NADPH, phosphoenolpyruvate, NADH, ADP, ATP); Pta (needs or is activated by K+, ammonium) (inhibited by Na+)
3. H+ + a [Co(I) corrinoid Fe-S protein] + acetyl-CoA => a [methyl-Co(III) corrinoid Fe-S protein] + coenzyme A + CO
   catalysed by: CdhC
4. 2 an oxidized ferredoxin [iron-sulfur] cluster + CO + H2O => CO2 + 2 a reduced ferredoxin [iron-sulfur] cluster + 2 H+
   catalysed by: carbon monoxide dehydrogenase (CooF, CooS) (needs or is activated by C-cluster, a [4Fe-4S] iron-sulfur cluster) (inhibited by O2); acetyl-CoA decarbonylase/synthase complex α2ε2 component (CdhB, CdhA) (needs or is activated by a [4Fe-4S] iron-sulfur cluster, Ni2+, Zn2+) (inhibited by hydrogen cyanide)
5. H+ + a [Co(I) corrinoid Fe-S protein] + 5-methyl-tetrahydrosarcinapterin <=> a [methyl-Co(III) corrinoid Fe-S protein] + tetrahydrosarcinapterin
   catalysed by: acetyl-CoA decarbonylase/synthase complex γδ component (CdhE, CdhD)
6. coenzyme M + 5-methyl-tetrahydrosarcinapterin <=> methyl-CoM + tetrahydrosarcinapterin
   catalysed by: methyl-H4SPT:CoM methyltransferase
